Organism: Saccharomyces cerevisiae S288C
EC: 2.3.1.286
Location: Nucleus, nucleolus.
General function: Transcription
Specific function: NAD-dependent deacetylase, which participates in a wide range of cellular events including chromosome silencing, chromosome segregation, DNA recombination and the determination of life span. Involved in transcriptional repression of the silent mating-type loci HML and HMR and telomeric silencing via its association with SIR3 and SIR4. Plays a central role in ribosomal DNA (rDNA) silencing via its association with the RENT complex, preventing hyperrecombination, and repressing transcription from foreign promoters, which contributes to extending life span. Probably represses transcription via the formation of heterochromatin structure, which involves the compaction of chromatin fiber into a more condensed form, although this complex in at least one case can still bind euchromatic levels of positive transcription regulators. Although it displays some NAD-dependent histone deacetylase activity on 'Lys-9' and 'Lys-14' of histone H3 and 'Lys-16' of histone H4 in vitro, such activity is unclear in vivo and may not be essential

## Reactions
NAD + water + [histone]-N6-acetyl-L-lysine => 3''-O-acetyl-ADP-ribose + a [histone]-L-lysine + Niacinamide
NAD + water <=> hydron + Niacinamide + Adenosine diphosphate ribose

## Pathways
NAD metabolism (PW002421)

## Metabolites
NAD; Niacinamide; water; 3''-O-acetyl-ADP-ribose

## Gene Ontology
Function: cation binding; metal ion binding; transition metal ion binding; zinc ion binding; catalytic activity; NAD binding; hydrolase activity, acting on carbon-nitrogen (but not peptide) bonds; hydrolase activity, acting on carbon-nitrogen (but not peptide) bonds, in linear amides; histone deacetylase activity; nucleotide binding; NAD-dependent histone deacetylase activity; NAD or NADH binding; hydrolase activity; binding; ion binding
Process: regulation of gene expression; regulation of transcription; cellular process; gene silencing; chromatin silencing; macromolecule metabolic process; macromolecule modification; protein modification process; post-translational protein modification; protein amino acid deacetylation; regulation of transcription, DNA-dependent; biological regulation; metabolic process; regulation of biological process; regulation of metabolic process; regulation of macromolecule metabolic process

## References
PMID 6098447, PMID 9046088, PMID 9169867, PMID 9214640, PMID 10619427, PMID 10693811, PMID 9278054, PMID 9122169, PMID 10219244, PMID 10219245, PMID 10662670, PMID 11348596, PMID 12399377, PMID 12399383, PMID 12923057, PMID 14562106, PMID 12939617, PMID 11722841, PMID 16328881, PMID 17563356, PMID 18086879, PMID 18407956

Protein: NAD-dependent histone deacetylase SIR2 (SIR2, YDL042C, UniProt P06700); also called Regulatory protein SIR2, Silent information regulator 2